Mettl13 mouse PMID:30178547
Organism: Mus musculus
Type: Gene Ontology causal activity model
Gene products: Insl3, Mettl13

Activities:
1. activity of Mettl13 [PMID 30178547]
   is causally upstream of or within male gonad development [PMID 30178547]

2. activity of Mettl13 [PMID 30178547]
   is causally upstream of or within step 3 (gene expression) [PMID 30178547]

3. gene expression
   input: Insl3 [PMID 30178547]
   occurs in: Leydig cell [PMID 30178547]

4. activity of Mettl13 [PMID 30178547]
   is causally upstream of or within step 5 (cilium assembly) [PMID 30178547]

5. cilium assembly
   occurs in: Leydig cell [PMID 30178547]

6. activity of Mettl13 [PMID 30178547]
   is causally upstream of or within step 7 (regulation of cAMP-dependent protein kinase activity) [PMID 30178547]

7. regulation of cAMP-dependent protein kinase activity
   occurs in: Leydig cell [PMID 30178547]